Relations of Homo sapiens SHOX in PhosphoSitePlus, through Pathway Commons

SHOX has its phosphorylation controlled by CSNK2A1 [PMID 16325853].